MNXR107732: (5Z,13E)-(15S)-9alpha,15-dihydroxy-11-oxoprosta-5,13-dienoate:NADP+ 15-oxidoreductase

Reaction: prostaglandin D2 (MNXM1105793) + NADP(+) (MNXM5) = 15-oxoprostaglandin D2 (MNXM1369451) + H(+) (MNXM1) + NADPH (MNXM738702)
Mass and charge balanced.
Compounds:
- prostaglandin D2 (MNXM1105793; chebi:57406), C20H31O5, charge -1, SMILES CCCCC[C@H](O)/C=C/[C@H]1C(=O)C[C@H](O)[C@@H]1C/C=C\CCCC(=O)[O-]
- NADP(+) (MNXM5; chebi:58349), C21H25N7O17P3, charge -3, SMILES NC(=O)C1=CC=C[N+]([C@@H]2O[C@H](COP(=O)([O-])OP(=O)([O-])OC[C@H]3O[C@@H](N4C=NC5=C4N=CN=C5N)[C@H](OP(=O)([O-])[O-])[C@@H]3O)[C@@H](O)[C@H]2O)=C1
- 15-oxoprostaglandin D2 (MNXM1369451; chebi:57408), C20H29O5, charge -1, SMILES CCCCCC(=O)/C=C/[C@H]1C(=O)C[C@H](O)[C@@H]1C/C=C\CCCC(=O)[O-]
- H(+) (MNXM1; mnx:PROTON), H, charge 1, SMILES [H+]
- NADPH (MNXM738702; chebi:57783), C21H26N7O17P3, charge -4, SMILES NC(=O)C1=CN([C@@H]2O[C@H](COP(=O)([O-])OP(=O)([O-])OC[C@H]3O[C@@H](N4C=NC5=C4N=CN=C5N)[C@H](OP(=O)([O-])[O-])[C@@H]3O)[C@@H](O)[C@H]2O)C=CC1
EC numbers: 1.1.1.196 (15-hydroxyprostaglandin-D dehydrogenase (NADP(+)))

The same reaction in each source database:
- KEGG R02800 ((5Z,13E)-(15S)-9alpha,15-dihydroxy-11-oxoprosta-5,13-dienoate:NADP+ 15-oxidoreductase): Prostaglandin D2 + NADP+ <=> (5Z,13E)-9alpha-Hydroxy-11,15-dioxoprosta-5,13-dienoate + NADPH + H+
- MetaCyc 1.1.1.196-RXN: prostaglandin D2 + NADP+ <=> 15-dehydro-prostaglandin D2 + NADPH + H+
- Rhea 20744: prostaglandin D2 + NADP(+) = 15-oxoprostaglandin D2 + NADPH + H(+)
- ModelSEED rxn02018 ((5Z,13E)-(15S)-9alpha,15-dihydroxy-11-oxoprosta-5,13-dienoate:NADP+ 15-oxidoreductase; (5Z,13E)-(15S)-9alpha,15-dihydroxy-11-oxoprosta-5,13-dienoate:NADP+; 15-hydroxy PGD2 dehydrogenase; 15-hydroxyprostaglandin dehydrogenase (NADP); 15-hydroxyprostaglandin-D dehydrogenase (NADP); 15-hydroxyprostaglandin-D dehydrogenase (NADP+); 15-oxidoreductase; NADP-PGD2 dehydrogenase; NADP-dependent 15-hydroxyprostaglandin dehydrogenase; NADP-linked 15-hydroxyprostaglandin dehydrogenase; NADP-linked prostaglandin D2 dehydrogenase; NADP-specific 15-hydroxyprostaglandin dehydrogenase; R02800; dehydrogenase, 15-hydroxyprostaglandin (nicotinamide adenine dinucleotide phosphate); dehydrogenase, prostaglandin D2; prostaglandin D2 dehydrogenase; prostaglandin-D 15-dehydrogenase (NADP)): NADP + Prostaglandin D2 = NADPH + H+ + (5Z,13E)-9alpha-Hydroxy-11,15-dioxoprosta-5,13-dienoate
